# Monolignol biosynthesis, phenylalanine/tyrosine => monolignol
KEGG module M00039
Class: Pathway modules > Biosynthesis of other secondary metabolites > Biosynthesis of phytochemical compounds

Reaction steps:
(1) L-Phenylalanine => trans-Cinnamate. L-Phenylalanine <=> trans-Cinnamate + Ammonia (R00697, EC 4.3.1.24, 4.3.1.25); catalysed by phenylalanine ammonia-lyase (PAL, K10775), phenylalanine/tyrosine ammonia-lyase (PTAL, K13064). Genes: Arabidopsis PAL1, PAL4, PAL2, PAL3.
(2) trans-Cinnamate => 4-Coumarate. trans-Cinnamate + [Reduced NADPH---hemoprotein reductase] + Oxygen <=> 4-Coumarate + [Oxidized NADPH---hemoprotein reductase] + H2O (R02253, EC 1.14.14.91); catalysed by trans-cinnamate 4-monooxygenase (CYP73A, K00487). Genes: Arabidopsis C4H.
(3) New starting compound: L-Tyrosine => 4-Coumarate. L-Tyrosine <=> 4-Coumarate + Ammonia (R00737, EC 4.3.1.23, 4.3.1.25); catalysed by phenylalanine/tyrosine ammonia-lyase (PTAL, K13064).
(4) 4-Coumarate => p-Coumaroyl-CoA. ATP + 4-Coumarate + CoA <=> AMP + Diphosphate + p-Coumaroyl-CoA (R01616, EC 6.2.1.12); catalysed by 4-coumarate--CoA ligase (K01904). Genes: Arabidopsis 4CL1, ACOS5, 4CL3, 4CL5, 4CL2, AT4G05160, AT4G19010, AT5G63380.
(5) p-Coumaroyl-CoA => 4-Hydroxycinnamyl aldehyde. 4-Hydroxycinnamyl aldehyde + CoA + NADP+ <=> p-Coumaroyl-CoA + NADPH + H+ (R01615, EC 1.2.1.44); catalysed by cinnamoyl-CoA reductase (CCR, K09753). Genes: Arabidopsis CCR1, AT1G51410, CCR2, AT5G19440.
(6) 4-Hydroxycinnamyl aldehyde => 4-Coumaryl alcohol. 4-Hydroxycinnamyl aldehyde + NADPH + H+ <=> 4-Coumaryl alcohol + NADP+ (R07437, EC 1.1.1.195); catalysed by cinnamyl-alcohol dehydrogenase (CAD, K00083), cinnamyl-alcohol dehydrogenase (K22395). Genes: Arabidopsis CAD1, CAD2, CAD3, ATCAD4, CAD5, CAD6, ELI3-1, ELI3-2, CAD9, AT1G30760, MEE23.
(7) From the product of step 4: p-Coumaroyl-CoA => 4-Coumaroylshikimate. p-Coumaroyl-CoA + Shikimate <=> CoA + 4-Coumaroylshikimate (R02416, EC 2.3.1.133); catalysed by shikimate O-hydroxycinnamoyltransferase (HCT, K13065). Genes: Arabidopsis SHT, HCT, AT5G57840.
(8) 4-Coumaroylshikimate => 5-O-Caffeoylshikimic acid. 4-Coumaroylshikimate + [Reduced NADPH---hemoprotein reductase] + Oxygen <=> 5-O-Caffeoylshikimic acid + [Oxidized NADPH---hemoprotein reductase] + H2O (R06582, EC 1.14.14.96); catalysed by 5-O-(4-coumaroyl)-D-quinate 3'-monooxygenase (CYP98A, C3'H, K09754). Genes: Arabidopsis CYP98A3.
(9) 5-O-Caffeoylshikimic acid => Caffeoyl-CoA. 5-O-Caffeoylshikimic acid + CoA <=> Caffeoyl-CoA + Shikimate (R07433, EC 2.3.1.133); catalysed by shikimate O-hydroxycinnamoyltransferase (HCT, K13065). Genes: Arabidopsis SHT, HCT, AT5G57840.
(10) Caffeoyl-CoA => Feruloyl-CoA. S-Adenosyl-L-methionine + Caffeoyl-CoA <=> S-Adenosyl-L-homocysteine + Feruloyl-CoA (R01942, EC 2.1.1.104); catalysed by caffeoyl-CoA O-methyltransferase (K00588). Genes: Arabidopsis AT1G24735, CCOAMT, AT4G26220, CCoAOMT1.
(11) Feruloyl-CoA => Coniferyl aldehyde. Coniferyl aldehyde + CoA + NADP+ <=> Feruloyl-CoA + NADPH + H+ (R02193, EC 1.2.1.44); catalysed by cinnamoyl-CoA reductase (CCR, K09753). Genes: Arabidopsis CCR1, AT1G51410, CCR2, AT5G19440.
(12) Coniferyl aldehyde => Coniferyl alcohol. Coniferyl alcohol + NADP+ <=> Coniferyl aldehyde + NADPH + H+ (R02593, EC 1.1.1.194, 1.1.1.195); catalysed by cinnamyl-alcohol dehydrogenase (CAD, K00083), cinnamyl-alcohol dehydrogenase (K22395). Genes: Arabidopsis CAD1, CAD2, CAD3, ATCAD4, CAD5, CAD6, ELI3-1, ELI3-2, CAD9, AT1G30760, MEE23.
(13) From the product of step 11: Coniferyl aldehyde => 5-Hydroxyconiferaldehyde. Coniferyl aldehyde + NADPH + H+ + Oxygen <=> 5-Hydroxyconiferaldehyde + NADP+ + H2O (R06572, EC 1.14.13.-); catalysed by ferulate-5-hydroxylase (CYP84A, F5H, K09755). Genes: Arabidopsis FAH1, CYP84A4.
(14) 5-Hydroxyconiferaldehyde => Sinapoyl aldehyde. 5-Hydroxyconiferaldehyde + S-Adenosyl-L-methionine <=> Sinapoyl aldehyde + S-Adenosyl-L-homocysteine (R06576, EC 2.1.1.68); catalysed by caffeic acid 3-O-methyltransferase / acetylserotonin O-methyltransferase / flavone 3'-O-methyltransferase (COMT, K13066). Genes: Arabidopsis OMT1.
(15) Sinapoyl aldehyde => Sinapyl alcohol. Sinapyl alcohol + NADP+ <=> Sinapoyl aldehyde + NADPH + H+ (R03918, EC 1.1.1.195); catalysed by cinnamyl-alcohol dehydrogenase (CAD, K00083), cinnamyl-alcohol dehydrogenase (K22395). Genes: Arabidopsis CAD1, CAD2, CAD3, ATCAD4, CAD5, CAD6, ELI3-1, ELI3-2, CAD9, AT1G30760, MEE23.

Required orthologs, block by block:
(1) phenylalanine ammonia-lyase (PAL, K10775) or phenylalanine/tyrosine ammonia-lyase (PTAL, K13064)
(2) trans-cinnamate 4-monooxygenase (CYP73A, K00487)
(3) 4-coumarate--CoA ligase (K01904)
(4) shikimate O-hydroxycinnamoyltransferase (HCT, K13065)
(5) 5-O-(4-coumaroyl)-D-quinate 3'-monooxygenase (CYP98A, C3'H, K09754)
(6) caffeoyl-CoA O-methyltransferase (K00588)
(7) cinnamoyl-CoA reductase (CCR, K09753)
(8) ferulate-5-hydroxylase (CYP84A, F5H, K09755)
(9) caffeic acid 3-O-methyltransferase / acetylserotonin O-methyltransferase / flavone 3'-O-methyltransferase (COMT, K13066)
(10) cinnamyl-alcohol dehydrogenase (CAD, K00083) or cinnamyl-alcohol dehydrogenase (K22395)

Logical definition:
(K10775,K13064) K00487 K01904 K13065 K09754 K00588 K09753 K09755 K13066 (K00083,K22395)

Organisms with the complete set:
- 161 genomes: Plants 161
- Including Arabidopsis thaliana (thale cress)

Pathways:
- Phenylpropanoid biosynthesis (map00940)
- Metabolic pathways (map01100)
- Biosynthesis of secondary metabolites (map01110)
